RPS25P6 (Homo sapiens): relations recorded in Comparative Toxicogenomics Database

RPS25P6 is affected by Zinc deficiency [PMID 22171008]; chloropicrin [PMID 26352163]; temozolomide [PMID 31758290].